L-alanine biosynthesis I

Organism: Escherichia coli K-12 MG1655
Source: EcoCyc 27.1

Steps:
1. 3-methyl-2-oxobutanoate + L-glutamate <=> L-valine + 2-oxoglutarate (EC 2.6.1.42; BRANCHED-CHAINAMINOTRANSFERVAL-RXN)
   enzyme: valine transaminase, encoded by ilvE (b3770); cofactors: pyridoxal 5'-phosphate; Km 3-methyl-2-oxobutanoate 570 µM, 2-oxoglutarate 1280 µM, L-valine 3130 µM; evidence: experimental, PMID 378964
2. pyruvate + L-valine <=> L-alanine + 3-methyl-2-oxobutanoate (EC 2.6.1.66; VALINE-PYRUVATE-AMINOTRANSFER-RXN)
   enzyme: valine—pyruvate aminotransferase, encoded by avtA (b3572); cofactors: pyridoxal 5'-phosphate; inhibited by 3-chloro-L-alanine; evidence: experimental, PMID 4616947, 323243, 7040341, 3934143, 21597182. Note: The original experiments were performed with E. coli W strains [PMID 13034817].

Genes (2): ilvE, avtA

Identifier: ALANINE-VALINESYN-PWY
Pathway class: Alanine Biosynthesis
Part of: superpathway of L-alanine biosynthesis
Linked pathways: L-valine -> branched chain amino acid transporter BrnQ -> transport of L-valine; D-alanine -> D-alanine:proton symporter
Evidence: experimental
References: PMID 378964, 4616947, 4555420

Summary:
Alanine is an essential component of protein (as L-alanine) and peptidoglycan (as a roughly 3:1 mix of D- and L-alanine). Only about a tenth of total alanine synthesized is incorporated into peptidoglycan.

At least three pathways (L-alanine biosynthesis I, L-alanine biosynthesis II, and L-alanine biosynthesis III) contribute to the synthesis of alanine. The specific contribution of alanine biosynthesis I to overall alanine production in the cell remains unclear, given that it consists of a series of reversible reactions involved in other physiological processes, and alanine auxotrophs based on this pathway have not been generated.
